# GlmR regulon

Organism: Shewanella piezotolerans WP3
Source: RegPrecise 3
Regulator type: Transcription factor
Regulation mode: repressor
Size: 2 genes in 1 operons
Method: comparative genomics reconstruction; positions are relative to the first gene's start codon

Regulated operons:
Operon glmR-glmS
  Site: ATCTTTCGAAACGAAACTT at -32 (score 6.4)
  glmR (swp_5149): Transcriptional regulator of glmS gene, DeoR family
  glmS (swp_5148): Glucosamine--fructose-6-phosphate aminotransferase [isomerizing] (EC 2.6.1.16)

Biological process: Lipopolysaccharide biosynthesis
Effector: Glucosamine-6-phosphate
Regulator family: DeoR
Regulator locus tag: swp_5149
Regulog: GlmR - Shewanellaceae
